Pathway figure: Review of the Prospective Effects of Methadone on Peripheral Neuropathic Pain in Diabetic Patients
Paper: A Review of the Prospective Effects of Methadone on Peripheral Neuropathic Pain in Diabetic Patients. Javad Poursamimi, et al. ScientificWorldJournal. 2025;2025(NA). PMC11986196, F2

Caption: NMDA receptor signaling pathway and methadone
